Reaction: alpha-D-Man-(1->2)-[alpha-D-Man-(1->3)-alpha-D-Man-(1->2)-alpha-D-Man-(1->2)-alpha-D-Man-(1->2)-alpha-D-Man-(1->3)]n-alpha-D-Man-(1->3)-alpha-D-Man-(1->3)-alpha-D-Man-(1->3)-alphaGlcNAc-PP-Und (MNXM1134136) + ATP (MNXM3) = 3-O-phospho-alpha-D-Man-(1->2)-[alpha-D-Man-(1->3)-alpha-D-Man-(1->2)-alpha-D-Man-(1->2)-alpha-D-Man-(1->2)-alpha-D-Man-(1->3)]n-alpha-D-Man-(1->3)-alpha-D-Man-(1->3)-alpha-D-Man-(1->3)-alphaGlcNAc-PP-Und (MNXM1134137) + ADP (MNXM40333)
Not balanced or not checked.

The same reaction in each source database:
- MetaCyc: ATP + alpha-D-Man-(1->2)-[alpha-D-Man-(1->3)-alpha-D-Man-(1->2)-alpha-D-Man-(1->2)-alpha-D-Man-(1->2)-alpha-D-Man-(1->3)]n-alpha-D-Man-(1->3)-alpha-D-Man-(1->3)-alpha-D-Man-(1->3)-alphaGlcNAc-PP-Und => ADP + 3-O-phospho-alpha-D-Man-(1->2)-[alpha-D-Man-(1->3)-alpha-D-Man-(1->2)-alpha-D-Man-(1->2)-alpha-D-Man-(1->2)-alpha-D-Man-(1->3)]n-alpha-D-Man-(1->3)-alpha-D-Man-(1->3)-alpha-D-Man-(1->3)-alphaGlcNAc-PP-Und + H+

Names: polymannosyl GlcNAc-diphospho-ditrans,octacis-undecaprenol kinase
EC numbers: 2.7.1.181 (polymannosyl GlcNAc-diphospho-ditrans,octacis-undecaprenol kinase)
Source identifiers: MetaCyc RXN-22282
MetaNetX MNXR193791
